SWI/SNF ATP-dependent chromatin remodeling complex, ACTL6B-ARID1A-SMARCA4 variant
Organism: Mus musculus
Complex Portal accession: CPX-1237
Also called: BAF complex; mammalian SWI/SNF complex; BAF ATP-dependent chromatin remodeling complex; SWI/SNF ATP-dependent chromatin remodelling complex; SWI/SNF complex; SWItch/Sucrose Non-Fermentable complex; BRG1-associated factors complex; BRM-associated factors complex; mSWI/SNF complex; SWI/SNF-A complex

An ATP-dependent chromatin remodeling complex which is recruited to tissue- and lineage-specific promoters and enhancers of target genes and then alters chromatin structure. The precise process is undefined but the complex appears to reduce the superhelicity of the promoter region DNA around nucleosomes and may produce short DNA loops that are detached from the the nucleosomes, enabling access to the promoter region for a range of transcription factors and the pre-initiation complex (PIC). The complex also plays a role in double-strand break and nucleotide excision repair mechanisms and in the decatenation of newly replicated sister chromatids, a requirement for proper chromosome segregation during mitosis. Also targeted to chromatin by phosphatidylinositol-4,5-bisphosphate which promotes the complex binding to actin filaments. The complex additionally interacts with a range of nuclear receptors and the vitamin D receptor (Vdr, P48281) via Smarcd subunits. Regulates cell differentiation in several lineages, such as T cells and myocytes, and specific variants exist in embryonic stem cells (esBAF) and neuronal progenitor cells (npBAF). Acts as transcriptional repressor of neuronal genes in non-neuronal cells by interacting with the REST repressor complex and histone deacetylases (HDACs). In this variant of the complex transcriptional repression is probably driven by the presence of the Arid1a subunit. The SWI/SNF complexes have been reported as consisting of 8 to 14 subunits. It is likely that the two ATPases, Smarca2/Brm (CPX-1236this complex) and Smarca4/Brg1 (this complex) do not co-occur in the same complex. Smarcd1 (Baf60a) and Smarcd2 (Baf60b) also may not co-occur. The following proteins may be associated with SWI/SNF (BAF) complex variants, with one or more from each family present in any given complex: Dpf2/Baf45d (Q61103), Brd9 (Q3UQU0), Ss18 (Q62280), Bcl11a (Q9QYE3), Bcl11b (Q99PV8), Bcl7a (Q9CXE2), Bcl7b (Q921K9), Bcl7c (O08664). Mutations in several subunits affect tissue and developmental processes such as nervous system and cardiac development and maintenance of pluripotency resulting in tumorigenesis or the development of intellectual disorders.

Properties: MW approximately 2 MDa. May contain 2 instances of each subunit as calculated total MW for all subunits is approximately 1 MDa. While the complex is recruited to chromatin by lineage-specific transcription factors it also binds directly to the DNA via several of its subunits, such as Arid1a, Smarcb1 and Smarce1. Smarce1 also has DNA binding-bending activity.

Gene Ontology: regulation of G1/S transition of mitotic cell cycle (GO:2000045); positive regulation of double-strand break repair (GO:2000781); regulation of nucleotide-excision repair (GO:2000819); SWI/SNF complex (GO:0016514); chromatin remodeling (GO:0006338); double-stranded DNA binding (GO:0003690); ATPase activity (GO:0016887); chromatin (GO:0000785); regulation of mitotic metaphase/anaphase transition (GO:0030071); ATP binding (GO:0005524); DNA binding, bending (GO:0008301); phosphatidylinositol-4,5-bisphosphate binding (GO:0005546); positive regulation of cell differentiation (GO:0045597); positive regulation of T cell differentiation (GO:0045582); regulation of transcription from RNA polymerase II promoter (GO:0006357); regulation of G0 to G1 transition (GO:0070316); positive regulation of myoblast differentiation (GO:0045663); ATPase-dependent chromatin remodeler activity (GO:0140658)

Components:
- Arid1a (AT-rich interactive domain-containing protein 1A, UniProt A2BH40)
- Smarce1 (SWI/SNF-related matrix-associated actin-dependent regulator of chromatin subfamily E member 1, UniProt O54941)
- Actb (Actin, cytoplasmic 1, UniProt P60710)
- Smarcc1 (SWI/SNF complex subunit SMARCC1, UniProt P97496)
- Smarca4 (SWI/SNF-related matrix-associated actin-dependent regulator of chromatin subfamily A member 4, UniProt Q3TKT4)
- Smarcd1 (SWI/SNF-related matrix-associated actin-dependent regulator of chromatin subfamily D member 1, UniProt Q61466)
- Smarcd3 (SWI/SNF-related matrix-associated actin-dependent regulator of chromatin subfamily D member 3, UniProt Q6P9Z1)
- Smarcc2 (SWI/SNF complex subunit SMARCC2, UniProt Q6PDG5)
- Smarcd2 (SWI/SNF-related matrix-associated actin-dependent regulator of chromatin subfamily D member 2, UniProt Q99JR8)
- Actl6b (Actin-like protein 6B, UniProt Q99MR0)
- Smarcb1 (SWI/SNF-related matrix-associated actin-dependent regulator of chromatin subfamily B member 1, UniProt Q9Z0H3)

EC: 3.6.4
Evidence: biological system reconstruction evidence based on inference from background scientific knowledge used in manual assertion (ECO:0005547)
References: PMID 11790558, PMID 18809673, PMID 23644491, PMID 11073988, PMID 9843504, PMID 28408647, PMID 10884406, PMID 9845365, PMID 12620226